Possible Homo sapiens genes, matched automatically to the figure's text: GPX4, SLC7A11, ACSL4, LPCAT3, GCH1, FAS, CD36, DHODH

Caption: Regulatory mechanisms of ferroptosis. This schematic illustrates the core molecular pathways of ferroptosis, a form of regulated cell death. Key regulatory modules include: Redox homeostasis and cystine metabolism: cells uptake cystine via transporters (e.g., SLC7A11), which is reduced to cysteine for GSH synthesis. GSH acts as a cofactor for GPX4 to inhibit lipid peroxidation. Lipid metabolism and iron-driven oxidative stress: PUFAs are incorporated into cell membranes via ACSL4 and LPCAT3. Iron mediates Fenton reactions with these PUFAs, inducing ROS production and lipid peroxidation. Antioxidant defense network: In addition to GPX4, complementary pathways (e.g., FSP1-mediated CoQH₂ generation, DHODH-dependent CoQH₂ synthesis) mitigate ROS accumulation. Exogenous FAs are taken up via CD36 and FATPs, influencing membrane lipid profiles. Mitochondrial lipid peroxidation further exacerbates oxidative damage. Overall, ferroptosis is orchestrated by the crosstalk of iron metabolism, lipid metabolism, and redox homeostasis, where a disruption in the balance between pro-oxidant and anti-oxidant signals leads to lethal membrane lipid peroxidation. PUFAs, polyunsaturated fatty acids; FSP1, ferroptosis suppressor protein 1; CoQH2, ubiquinol; DHODH, dihydroorotate dehydrogenase; FAs, fatty acids; CD36, cluster of differentiation 36; FATPs, fatty acid transport proteins
Paper: Nanomedicine novel strategies: deciphering the EV-metabolic axis as a natural nanocarrier network in lung cancer progression and cachexia. Xinxin Zhao, et al. J Nanobiotechnology. 2026;24(NA). PMC13200484, F4
Pathway figure: Regulatory mechanisms of ferroptosis
